ZNF317 (Homo sapiens): relations recorded in Comparative Toxicogenomics Database
This database curates links between chemicals and genes. Its gene-to-gene pairs are inferred by rule, often only because both genes are linked to the same chemical, so the cited papers may not show a direct effect.

ZNF317 has its expression controlled by INS [PMID 28628672].
ZNF317 has its state changed by AQP7 [PMID 11972053, 32406909]; AQP9 [PMID 11972053, 19341753, 32406909]; AS3MT [PMID 28537708, 32406909]; CTSL [PMID 23968587, 32406909]; GSTO1 [PMID 16930657, 32406909]; PNP [PMID 12928150, 19248796, 32406909]; SLCO1B1 [PMID 16479312, 32406909].
ZNF317 is affected by 3-isobutyl-1-methyl-7H-xanthine [PMID 28628672]; CH-223191 [PMID 28655636]; N(alpha)-methyl-L-tryptophan [PMID 31054353]; aristolochic acid A [PMID 33212167]; arsenite(3-) [PMID 32406909]; bisphenol A [PMID 29275510]; bisphenol F [PMID 28628672]; crocidolite asbestos [PMID 29523930]; dexamethasone [PMID 28628672]; diuron [PMID 35967413]; doxorubicin [PMID 29803840]; indometacin [PMID 28628672]; methotrexate [PMID 24449571]; methyl methanesulfonate [PMID 23649840]; sunitinib [PMID 31533062]; urethane [PMID 28818685]; valproic acid [PMID 29154799].
ZNF317 is in a complex with G3BP1.